Pathway: flavonoid biosynthesis
Organism: Rheum palmatum (Chinese rhubarb)

Class: Secondary metabolite biosynthesis

Member: Polyketide synthase BAS, gene BAS, UniProt Q94FV7, EC 2.3.1.212
  4-coumaroyl-CoA + malonyl-CoA + H2O + H(+) = 4-hydroxybenzalacetone + 2 CO2 + 2 CoA [RHEA:34483] PMID:11389739, PMID:17383877
